Avermectin A1b monosaccharide (cpd08763) in ModelSEED biochemistry

formula C41H60O11, charge 0, mass 728.0; SMILES CO[C@H]1C[C@H](O[C@@H]2/C(C)=C/C[C@@H]3C[C@@H](C[C@]4(C=C[C@H](C)[C@@H](C(C)C)O4)O3)OC(=O)[C@@H]3C=C(C)[C@@H](OC)[C@H]4OC/C(=C\C=C\[C@@H]2C)[C@]43O)O[C@@H](C)[C@@H]1O; InChIKey MNFOHFDPWDCPHJ-UIQVAGRUSA-N

KEGG C11966

Formed in:
- dTDP-L-oleandrose + Avermectin A1b aglycone <=> H+ + dTDP + Avermectin A1b monosaccharide (rxn04359, EC 2.4.1.-)
Consumed in:
- dTDP-L-oleandrose + Avermectin A1b monosaccharide <=> H+ + dTDP + Avermectin A1b (rxn04360, EC 2.4.1.-)